Curated chemical-gene interactions, Comparative Toxicogenomics Database
Organism: Homo sapiens

Interactions in context:
- [Sevelamer co-treated with the compound] results in decreased expression of FGF23 protein (PMID 16076378)

Compound: calcium bicarbonate (MeSH C031556)
